MNXR108172: kynurenate:oxygen oxidoreductase (hydroxylating)

Reaction: kynurenate + H(+) + O2 + NADPH = 7,8-dihydro-7,8-dihydroxykynurenate + NADP(+)
Mass and charge balanced.
Compounds:
- kynurenate (MNXM1113; chebi:58454), C10H6NO3, charge -1, SMILES O=C([O-])C1=NC2=C(C=CC=C2)C(O)=C1
- H(+) (MNXM1; mnx:PROTON), H, charge 1, SMILES [H+]
- O2 (MNXM735438; chebi:15379), O2, charge 0, SMILES O=O
- NADPH (MNXM738702; chebi:57783), C21H26N7O17P3, charge -4, SMILES NC(=O)C1=CN([C@@H]2O[C@H](COP(=O)([O-])OP(=O)([O-])OC[C@H]3O[C@@H](N4C=NC5=C4N=CN=C5N)[C@H](OP(=O)([O-])[O-])[C@@H]3O)[C@@H](O)[C@H]2O)C=CC1
- 7,8-dihydro-7,8-dihydroxykynurenate (MNXM1535; chebi:58015), C10H8NO5, charge -1, SMILES O=C([O-])C1=CC(O)=C2C=CC(O)C(O)C2=N1
- NADP(+) (MNXM5; chebi:58349), C21H25N7O17P3, charge -3, SMILES NC(=O)C1=CC=C[N+]([C@@H]2O[C@H](COP(=O)([O-])OP(=O)([O-])OC[C@H]3O[C@@H](N4C=NC5=C4N=CN=C5N)[C@H](OP(=O)([O-])[O-])[C@@H]3O)[C@@H](O)[C@H]2O)=C1
EC numbers: 1.14.99.2 (kynurenine 7,8-hydroxylase)

The same reaction in each source database:
- KEGG R03440 (kynurenate:oxygen oxidoreductase (hydroxylating)): 4-Hydroxy-2-quinolinecarboxylic acid + Oxygen + NADPH + H+ <=> 7,8-Dihydro-7,8-dihydroxykynurenate + NADP+
- ModelSEED rxn02464 (kynurenate:oxygen oxidoreductase (hydroxylating); R03440): NADPH + O2 + H+ + Kynurenate = NADP + 7,8-Dihydro-7,8-dihydroxykynurenate
